Branched-chain amino acid catabolism
Organism: Homo sapiens
Source: UniProt keyword, keyword

Members (4):
ACAD8, AUH, HIBADH, HIBCH